Organism: Homo sapiens (Human)

Member: Acylglycerol kinase, mitochondrial, gene AGK, UniProt Q53H12, EC 2.7.1.107, 2.7.1.138, 2.7.1.94
  a monoacylglycerol + ATP => a monoacyl-sn-glycero-3-phosphate + ADP + H(+) [RHEA:19293] PMID:15939762
  a 1,2-diacyl-sn-glycerol + ATP => a 1,2-diacyl-sn-glycero-3-phosphate + ADP + H(+) [RHEA:10272] PMID:15939762
  an N-acylsphing-4-enine + ATP => an N-acylsphing-4-enine 1-phosphate + ADP + H(+) [RHEA:17929]
  1-(9Z-octadecenoyl)-sn-glycerol + ATP => 1-(9Z-octadecenoyl)-sn-glycero-3-phosphate + ADP + H(+) [RHEA:41079] PMID:15939762
  1,2-di-(9Z-octadecenoyl)-sn-glycerol + ATP => 1,2-di-(9Z-octadecenoyl)-sn-glycero-3-phosphate + ADP + H(+) [RHEA:40327] PMID:15939762
  a 1-acyl-sn-glycerol + ATP => a 1-acyl-sn-glycero-3-phosphate + ADP + H(+) [RHEA:33747] PMID:15939762
  1-hexadecanoyl-sn-glycerol + ATP => 1-hexadecanoyl-sn-glycero-3-phosphate + ADP + H(+) [RHEA:43308] PMID:15939762
  a 2-acylglycerol + ATP => a 2-acyl-sn-glycerol 3-phosphate + ADP + H(+) [RHEA:39847] PMID:15939762
  2-(5Z,8Z,11Z,14Z-eicosatetraenoyl)-glycerol + ATP => 2-(5Z,8Z,11Z,14Z-eicosatetraenoyl)-sn-glycero-3-phosphate + ADP + H(+) [RHEA:43316] PMID:15939762
  1-(5Z,8Z,11Z,14Z-eicosatetraenoyl)-sn-glycerol + ATP => 1-(5Z,8Z,11Z,14Z-eicosatetraenoyl)-sn-glycero-3-phosphate + ADP + H(+) [RHEA:43328]
  N-(hexanoyl)sphing-4-enine + ATP => N-hexanoylsphing-4-enine 1-phosphate + ADP + H(+) [RHEA:43312] PMID:15939762
  Cofactors: Mg(2+)
  Location: Mitochondrion inner membrane; Peripheral membrane protein. Mitochondrion intermembrane space
  Evidence for the pathway: experimental (PMID:15939762)
Member: Diacylglycerol O-acyltransferase 1, gene DGAT1, UniProt O75907, EC 2.3.1.20, 2.3.1.76
  an acyl-CoA + a 1,2-diacyl-sn-glycerol => a triacyl-sn-glycerol + CoA [RHEA:10868] PMID:16214399, PMID:32433610, PMID:32433611
  all-trans-retinol + an acyl-CoA => an all-trans-retinyl ester + CoA [RHEA:11488] PMID:16214399
  2-(9Z-octadecenoyl)-glycerol + (9Z)-octadecenoyl-CoA => 1,2-di-(9Z-octadecenoyl)-sn-glycerol + CoA [RHEA:37911] PMID:18768481
  1,2-di-(9Z-octadecenoyl)-sn-glycerol + (9Z)-octadecenoyl-CoA => 1,2,3-tri-(9Z-octadecenoyl)-glycerol + CoA [RHEA:38219] PMID:18768481, PMID:32433610
  all-trans-retinol + hexadecanoyl-CoA => all-trans-retinyl hexadecanoate + CoA [RHEA:38175] PMID:16214399
  1-O-(9Z-octadecenyl)-glycerol + (9Z)-octadecenoyl-CoA => 1-O-(9Z-octadecyl)-3-(9Z-octadecenoyl)-glycerol + CoA [RHEA:55340] PMID:28420705
  1-O-(9Z-octadecyl)-3-(9Z-octadecenoyl)-glycerol + (9Z)-octadecenoyl-CoA => 1-O-(9Z-octadecenyl)-2,3-di-(9Z-octadecenoyl)glycerol + CoA [RHEA:55344] PMID:28420705
  1-(9Z-octadecenoyl)-glycerol + (9Z)-octadecenoyl-CoA => 1,2-di-(9Z-octadecenoyl)-glycerol + CoA [RHEA:37915] PMID:28420705
  1,2-di-(9Z-octadecenoyl)-glycerol + (9Z)-octadecenoate + H(+) => 1,2,3-tri-(9Z-octadecenoyl)-glycerol + H2O [RHEA:38379] PMID:28420705
  1-octadecanoyl-2-(5Z,8Z,11Z,14Z-eicosatetraenoyl)-sn-glycerol + (9Z)-octadecenoyl-CoA => 1-octadecanoyl-2-(5Z,8Z,11Z,14Z)-eicosatetraenoyl-3-(9Z)-octadecenoyl-sn-glycerol + CoA [RHEA:38307]
  hexadecane-1,2-diol + 2 hexadecanoyl-CoA => 1,2-O,O-dihexadecanoyl-1,2-hexadecanediol + 2 CoA [RHEA:38211]
  hexadecane-1,2-diol + hexadecanoyl-CoA => 2-hydroxyhexadecyl hexadecanoate + CoA [RHEA:38171]
  2-(9Z-octadecenoyl)-glycerol + hexadecanoyl-CoA => 1-hexadecanoyl-2-(9Z-octadecenoyl)-sn-glycerol + CoA [RHEA:38071]
  1,2-di-(9Z-octadecenoyl)-sn-glycerol + hexadecanoyl-CoA => 1,2-di-(9Z)-octadecenoyl-3-hexadecanoyl-sn-glycerol + CoA [RHEA:38163]
  hexadecan-1-ol + hexadecanoyl-CoA => hexadecyl hexadecanoate + CoA [RHEA:38167]
  13-cis-retinol + hexadecanoyl-CoA => 13-cis-retinyl hexadecanoate + CoA [RHEA:55296]
  1,3-di-(9Z-octadecenoyl)-glycerol + (9Z)-octadecenoyl-CoA => 1,2,3-tri-(9Z-octadecenoyl)-glycerol + CoA [RHEA:38435]
  2,3-di-(9Z)-octadecenoyl-sn-glycerol + (9Z)-octadecenoyl-CoA => 1,2,3-tri-(9Z-octadecenoyl)-glycerol + CoA [RHEA:38439]
  Regulation: XP620 is a selective DGAT1 inhibitor.
  Location: Endoplasmic reticulum membrane; Multi-pass membrane protein
  Function: Catalyzes the terminal and only committed step in triacylglycerol synthesis by using diacylglycerol and fatty acyl CoA as substrates (PubMed:16214399, PubMed:18768481, PubMed:28420705, PubMed:32433610, PubMed:32433611, PubMed:9756920). Highly expressed in epithelial cells of the small intestine and its activity is essential for the absorption of dietary fats (PubMed:18768481). In liver, plays a role in esterifying exogenous fatty acids to glycerol, and is required to synthesize fat for storage (PubMed:16214399). Also present in female mammary glands, where it produces fat in the milk (By similarity). May be involved in VLDL (very low density lipoprotein) assembly (PubMed:18768481). In contrast to DGAT2 it is not essential for survival (By similarity). Functions as the major acyl-CoA retinol acyltransferase (ARAT) in the skin, where it acts to maintain retinoid homeostasis and prevent retinoid toxicity leading to skin and hair disorders (PubMed:16214399). Exhibits additional acyltransferase activities, includin acyl CoA:monoacylglycerol acyltransferase (MGAT), wax monoester and wax diester synthases (By similarity). Also able to use 1-monoalkylglycerol (1-MAkG) as an acyl acceptor for the synthesis of monoalkyl-monoacylglycerol (MAMAG) (PubMed:28420705).
Member: Diacylglycerol kinase alpha, gene DGKA, UniProt P23743, EC 2.7.1.107, 2.7.1.93
  a 1,2-diacyl-sn-glycerol + ATP => a 1,2-diacyl-sn-glycero-3-phosphate + ADP + H(+) [RHEA:10272] PMID:15544348, PMID:2175712
  a 1-O-alkyl-sn-glycerol + ATP => a 1-O-alkyl-sn-glycero-3-phosphate + ADP + H(+) [RHEA:16937]
  1-O-alkyl-2-acyl-sn-glycerol + ATP => 1-O-alkyl-2-acyl-sn-glycero-3-phosphate + ADP + H(+) [RHEA:44072] PMID:15544348, PMID:2175712
  1,2-dihexadecanoyl-sn-glycerol + ATP => 1,2-dihexadecanoyl-sn-glycero-3-phosphate + ADP + H(+) [RHEA:63324] PMID:2175712
  1-hexadecanoyl-2-(9Z-octadecenoyl)-sn-glycerol + ATP => 1-hexadecanoyl-2-(9Z-octadecenoyl)-sn-glycero-3-phosphate + ADP + H(+) [RHEA:43416] PMID:2175712
  2-(9Z-octadecenoyl)-glycerol + ATP => 2-(9Z-octadecenoyl)-sn-glycero-3-phosphate + ADP + H(+) [RHEA:63328] PMID:2175712
  1,2-di-(9Z-octadecenoyl)-sn-glycerol + ATP => 1,2-di-(9Z-octadecenoyl)-sn-glycero-3-phosphate + ADP + H(+) [RHEA:40327] PMID:15544348, PMID:2175712
  1-octadecanoyl-2-(5Z,8Z,11Z,14Z-eicosatetraenoyl)-sn-glycerol + ATP => 1-octadecanoyl-2-(5Z,8Z,11Z,14Z-eicosatetraenoyl)-sn-glycero-3-phosphate + ADP + H(+) [RHEA:40323] PMID:15544348, PMID:2175712
  1,2-didecanoyl-sn-glycerol + ATP => 1,2-didecanoyl-sn-glycero-3-phosphate + ADP + H(+) [RHEA:43428]
  1-O-hexadecyl-2-acetyl-sn-glycerol + ATP => 1-O-hexadecyl-2-acetyl-sn-glycero-3-phosphate + ADP + H(+) [RHEA:41676]
  1-O-hexadecyl-2-(5Z,8Z,11Z,14Z-eicosatetraenoyl)-sn-glycerol + ATP => 1-O-hexadecyl-2-(5Z,8Z,11Z,14Z-eicosatetraenoyl)-sn-glycero-3-phosphate + ADP + H(+) [RHEA:40403] PMID:15544348
  1-O-hexadecyl-2-(9Z-octadecenoyl)-sn-glycerol + ATP => 1-O-hexadecyl-2-(9Z-octadecenoyl)-sn-glycero-3-phosphate + ADP + H(+) [RHEA:40407] PMID:15544348, PMID:2175712
  1-O-hexadecyl-sn-glycerol + ATP => 1-O-hexadecyl-sn-glycero-3-phosphate + ADP + H(+) [RHEA:41672]
  Regulation: Stimulated by calcium and phosphatidylserine.
  Location: Cytoplasm, cytosol
  Function: Diacylglycerol kinase that converts diacylglycerol/DAG into phosphatidic acid/phosphatidate/PA and regulates the respective levels of these two bioactive lipids (PubMed:15544348, PubMed:2175712). Thereby, acts as a central switch between the signaling pathways activated by these second messengers with different cellular targets and opposite effects in numerous biological processes (PubMed:15544348, PubMed:2175712). Also plays an important role in the biosynthesis of complex lipids (Probable). Can also phosphorylate 1-alkyl-2-acylglycerol in vitro as efficiently as diacylglycerol provided it contains an arachidonoyl group (PubMed:15544348). Also involved in the production of alkyl-lysophosphatidic acid, another bioactive lipid, through the phosphorylation of 1-alkyl-2-acetyl glycerol (PubMed:22627129).
  Evidence for the pathway: curator inference (PMID:15544348, PMID:2175712, PMID:22627129)
Member: Diacylglycerol kinase beta, gene DGKB, UniProt Q9Y6T7, EC 2.7.1.107
  a 1,2-diacyl-sn-glycerol + ATP => a 1,2-diacyl-sn-glycero-3-phosphate + ADP + H(+) [RHEA:10272] PMID:11719522
  1-octadecanoyl-2-(9Z,12Z)-octadecadienoyl-sn-glycerol + ATP => 1-octadecanoyl-2-(9Z,12Z-octadecadienoyl)-sn-glycero-3-phosphate + ADP + H(+) [RHEA:40339] PMID:11719522
  1-octadecanoyl-2-(9Z,12Z)-octadecadienoyl-sn-glycerol + ATP => 1-octadecanoyl-2-(9Z,12Z-octadecadienoyl)-sn-glycero-3-phosphate + ADP + H(+) [RHEA:40339] PMID:11719522
  1-octadecanoyl-2-(5Z,8Z,11Z,14Z-eicosatetraenoyl)-sn-glycerol + ATP => 1-octadecanoyl-2-(5Z,8Z,11Z,14Z-eicosatetraenoyl)-sn-glycero-3-phosphate + ADP + H(+) [RHEA:40323]
  1,2-di-(9Z-octadecenoyl)-sn-glycerol + ATP => 1,2-di-(9Z-octadecenoyl)-sn-glycero-3-phosphate + ADP + H(+) [RHEA:40327]
  1,2-didecanoyl-sn-glycerol + ATP => 1,2-didecanoyl-sn-glycero-3-phosphate + ADP + H(+) [RHEA:43428]
  Regulation: Activated by calcium.
  Location: Postsynaptic cell membrane; Peripheral membrane protein. Cell membrane; Peripheral membrane protein. Cytoplasm. [Isoform 2]: Cytoplasm
  Function: Diacylglycerol kinase that converts diacylglycerol/DAG into phosphatidic acid/phosphatidate/PA and regulates the respective levels of these two bioactive lipids (PubMed:11719522). Thereby, acts as a central switch between the signaling pathways activated by these second messengers with different cellular targets and opposite effects in numerous biological processes (Probable). Has a higher activity with long-chain diacylglycerols like 1,2-di-(9Z-octadecenoyl)-sn-glycerol compared to 1,2-didecanoyl-sn-glycerol (By similarity). Specifically expressed in brain, it regulates neuron-specific morphological changes including neurite branching and neurite spine formation (By similarity).
  Function: [Isoform 2]: Does not associate with membranes but has a diacylglycerol kinase activity.
  Evidence for the pathway: curator inference (PMID:11719522)
Member: Diacylglycerol kinase delta, gene DGKD, UniProt Q16760, EC 2.7.1.107
  a 1,2-diacyl-sn-glycerol + ATP => a 1,2-diacyl-sn-glycero-3-phosphate + ADP + H(+) [RHEA:10272] PMID:12200442, PMID:17880279, PMID:23949095
  1,2-di-(9Z-octadecenoyl)-sn-glycerol + ATP => 1,2-di-(9Z-octadecenoyl)-sn-glycero-3-phosphate + ADP + H(+) [RHEA:40327] PMID:12200442, PMID:23949095
  1-octadecanoyl-2-(5Z,8Z,11Z,14Z-eicosatetraenoyl)-sn-glycerol + ATP => 1-octadecanoyl-2-(5Z,8Z,11Z,14Z-eicosatetraenoyl)-sn-glycero-3-phosphate + ADP + H(+) [RHEA:40323] PMID:17880279
  Location: Membrane, clathrin-coated pit. Cytoplasm. [Isoform 1]: Cell membrane; Peripheral membrane protein. Cytoplasm
  Evidence for the pathway: curator inference (PMID:12200442)
Member: Diacylglycerol kinase epsilon, gene DGKE, UniProt P52429, EC 2.7.1.107
  a 1,2-diacyl-sn-glycerol + ATP => a 1,2-diacyl-sn-glycero-3-phosphate + ADP + H(+) [RHEA:10272] PMID:15544348, PMID:18004883, PMID:19744926, PMID:21477596, PMID:22108654, PMID:23949095
  1-hexadecanoyl-2-(5Z,8Z,11Z,14Z-eicosatetraenoyl)-sn-glycerol + ATP => 1-hexadecanoyl-2-(5Z,8Z,11Z,14Z-eicosatetraenoyl)-sn-glycero-3-phosphate + ADP + H(+) [RHEA:40335] PMID:19744926
  1-octadecanoyl-2-(5Z,8Z,11Z,14Z-eicosatetraenoyl)-sn-glycerol + ATP => 1-octadecanoyl-2-(5Z,8Z,11Z,14Z-eicosatetraenoyl)-sn-glycero-3-phosphate + ADP + H(+) [RHEA:40323] PMID:15544348, PMID:18004883, PMID:19744926, PMID:21477596, PMID:22108654, PMID:23949095
  1-eicosanoyl-2-(5Z,8Z,11Z,14Z)-eicosatetraenoyl-sn-glycerol + ATP => 1-eicosanoyl-2-(5Z,8Z,11Z,14Z)-eicosatetraenoyl-sn-glycero-3-phosphate + ADP + H(+) [RHEA:40331] PMID:19744926
  1,2-di-(5Z,8Z,11Z,14Z)-eicosatetraenoyl-sn-glycerol + ATP => 1,2-di-(5Z,8Z,11Z,14Z)-eicosatetraenoyl-sn-glycero-3-phosphate + ADP + H(+) [RHEA:40351] PMID:22108654
  1-octadecanoyl-2-(9Z,12Z)-octadecadienoyl-sn-glycerol + ATP => 1-octadecanoyl-2-(9Z,12Z-octadecadienoyl)-sn-glycero-3-phosphate + ADP + H(+) [RHEA:40339] PMID:19744926, PMID:22108654
  1,2-di-(9Z,12Z-octadecadienoyl)-sn-glycerol + ATP => 1,2-di-(9Z,12Z-octadecadienoyl)-sn-glycero-3-phosphate + ADP + H(+) [RHEA:40355] PMID:22108654
  1,2-di-(9Z-octadecenoyl)-sn-glycerol + ATP => 1,2-di-(9Z-octadecenoyl)-sn-glycero-3-phosphate + ADP + H(+) [RHEA:40327] PMID:15544348, PMID:19744926
  Regulation: Undergoes competitive inhibition by its own product 1,2-diacyl-sn-glycero-3-phosphate/phosphatidic acid. The strongest inhibition being observed in vitro with 1-octadecanoyl-2-(5Z,8Z,11Z,14Z-eicosatetraenoyl)-sn-glycero-3-phosphate, a major intermediate in the phosphatidylinositol turnover cycle and more generally by diacylglycerols with an arachidonoyl acyl chain at the sn-2 position.
  Location: Membrane; Single-pass membrane protein. Cytoplasm
  Evidence for the pathway: curator inference (PMID:15544348)
Member: Diacylglycerol kinase gamma, gene DGKG, UniProt P49619, EC 2.7.1.107
  a 1,2-diacyl-sn-glycerol + ATP => a 1,2-diacyl-sn-glycero-3-phosphate + ADP + H(+) [RHEA:10272] PMID:8034597
  1,2-didecanoyl-sn-glycerol + ATP => 1,2-didecanoyl-sn-glycero-3-phosphate + ADP + H(+) [RHEA:43428] PMID:8034597
  1-octadecanoyl-2-(5Z,8Z,11Z,14Z-eicosatetraenoyl)-sn-glycerol + ATP => 1-octadecanoyl-2-(5Z,8Z,11Z,14Z-eicosatetraenoyl)-sn-glycero-3-phosphate + ADP + H(+) [RHEA:40323] PMID:8034597
  1,2-di-(9Z-octadecenoyl)-sn-glycerol + ATP => 1,2-di-(9Z-octadecenoyl)-sn-glycero-3-phosphate + ADP + H(+) [RHEA:40327] PMID:8034597
  1-octadecanoyl-2-(9Z,12Z)-octadecadienoyl-sn-glycerol + ATP => 1-octadecanoyl-2-(9Z,12Z-octadecadienoyl)-sn-glycero-3-phosphate + ADP + H(+) [RHEA:40339]
  Regulation: The activity is calcium-dependent (By similarity). Requires phosphatidylserine for maximal activity (PubMed:8034597).
  Location: Membrane. Cytoplasm, cytosol. Cytoplasm, cytoskeleton
  Evidence for the pathway: curator inference (PMID:8034597)
Member: Diacylglycerol kinase eta, gene DGKH, UniProt Q86XP1, EC 2.7.1.107
  a 1,2-diacyl-sn-glycerol + ATP => a 1,2-diacyl-sn-glycero-3-phosphate + ADP + H(+) [RHEA:10272] PMID:12810723
  1,2-di-(9Z-octadecenoyl)-sn-glycerol + ATP => 1,2-di-(9Z-octadecenoyl)-sn-glycero-3-phosphate + ADP + H(+) [RHEA:40327] PMID:12810723, PMID:23949095
  Location: Cytoplasm. Cell membrane
  Function: Diacylglycerol kinase that converts diacylglycerol/DAG into phosphatidic acid/phosphatidate/PA and regulates the respective levels of these two bioactive lipids (PubMed:12810723, PubMed:23949095). Thereby, acts as a central switch between the signaling pathways activated by these second messengers with different cellular targets and opposite effects in numerous biological processes (Probable) (PubMed:12810723, PubMed:23949095). Plays a key role in promoting cell growth (PubMed:19710016). Activates the Ras/B-Raf/C-Raf/MEK/ERK signaling pathway induced by EGF (PubMed:19710016). Regulates the recruitment of RAF1 and BRAF from cytoplasm to membranes and their heterodimerization (PubMed:19710016).
  Evidence for the pathway: curator inference (PMID:12810723)
Member: Diacylglycerol kinase iota, gene DGKI, UniProt O75912, EC 2.7.1.107
  a 1,2-diacyl-sn-glycerol + ATP => a 1,2-diacyl-sn-glycero-3-phosphate + ADP + H(+) [RHEA:10272] PMID:23949095, PMID:9830018
  1,2-di-(9Z-octadecenoyl)-sn-glycerol + ATP => 1,2-di-(9Z-octadecenoyl)-sn-glycero-3-phosphate + ADP + H(+) [RHEA:40327] PMID:23949095, PMID:9830018
  1-octadecanoyl-2-(5Z,8Z,11Z,14Z-eicosatetraenoyl)-sn-glycerol + ATP => 1-octadecanoyl-2-(5Z,8Z,11Z,14Z-eicosatetraenoyl)-sn-glycero-3-phosphate + ADP + H(+) [RHEA:40323] PMID:9830018
  1-octadecanoyl-2-(9Z,12Z)-octadecadienoyl-sn-glycerol + ATP => 1-octadecanoyl-2-(9Z,12Z-octadecadienoyl)-sn-glycero-3-phosphate + ADP + H(+) [RHEA:40339]
  Location: Cell projection, axon. Cell projection, dendrite. Presynapse. Postsynapse. Postsynaptic density. Synaptic cell membrane. Cytoplasmic vesicle, secretory vesicle, synaptic vesicle membrane. Cytoplasm, cytosol. Nucleus
  Function: Diacylglycerol kinase that converts diacylglycerol/DAG into phosphatidic acid/phosphatidate/PA and regulates the respective levels of these two bioactive lipids (PubMed:23949095, PubMed:9830018). Thereby, acts as a central switch between the signaling pathways activated by these second messengers with different cellular targets and opposite effects in numerous biological processes (Probable). Has probably no preference for any of the diacylglycerols in terms of the acyl chain composition, especially for the acyl chain at the sn-2 position (PubMed:9830018). By controlling the diacylglycerol/DAG-mediated activation of RASGRP3, negatively regulates the Rap1 signaling pathway. May play a role in presynaptic diacylglycerol/DAG signaling and control neurotransmitter release during metabotropic glutamate receptor-dependent long-term depression (By similarity).
  Evidence for the pathway: experimental (PMID:9830018)
Member: Diacylglycerol kinase kappa, gene DGKK, UniProt Q5KSL6, EC 2.7.1.107
  a 1,2-diacyl-sn-glycerol + ATP = a 1,2-diacyl-sn-glycero-3-phosphate + ADP + H(+) [RHEA:10272] PMID:16210324, PMID:23949095
  1,2-di-(9Z-octadecenoyl)-sn-glycerol + ATP => 1,2-di-(9Z-octadecenoyl)-sn-glycero-3-phosphate + ADP + H(+) [RHEA:40327] PMID:16210324, PMID:23949095
  Regulation: Inhibited in response to H(2)O(2).
  Location: Cell membrane; Peripheral membrane protein
  Evidence for the pathway: curator inference (PMID:16210324)
Member: Diacylglycerol kinase theta, gene DGKQ, UniProt P52824, EC 2.7.1.107, 2.7.1.93
  a 1,2-diacyl-sn-glycerol + ATP => a 1,2-diacyl-sn-glycero-3-phosphate + ADP + H(+) [RHEA:10272] PMID:10066731, PMID:11309392, PMID:15164764, PMID:22627129, PMID:23949095, PMID:9099683
  a 1-O-alkyl-sn-glycerol + ATP => a 1-O-alkyl-sn-glycero-3-phosphate + ADP + H(+) [RHEA:16937] PMID:22627129
  1-O-alkyl-2-acyl-sn-glycerol + ATP => 1-O-alkyl-2-acyl-sn-glycero-3-phosphate + ADP + H(+) [RHEA:44072] PMID:22627129
  1,2-di-(9Z-octadecenoyl)-sn-glycerol + ATP => 1,2-di-(9Z-octadecenoyl)-sn-glycero-3-phosphate + ADP + H(+) [RHEA:40327] PMID:11309392, PMID:15164764, PMID:22627129, PMID:23949095, PMID:9099683
  1-O-hexadecyl-sn-glycerol + ATP => 1-O-hexadecyl-sn-glycero-3-phosphate + ADP + H(+) [RHEA:41672] PMID:22627129
  1-O-hexadecyl-2-acetyl-sn-glycerol + ATP => 1-O-hexadecyl-2-acetyl-sn-glycero-3-phosphate + ADP + H(+) [RHEA:41676] PMID:22627129
  1-octadecanoyl-2-(5Z,8Z,11Z,14Z-eicosatetraenoyl)-sn-glycerol + ATP => 1-octadecanoyl-2-(5Z,8Z,11Z,14Z-eicosatetraenoyl)-sn-glycero-3-phosphate + ADP + H(+) [RHEA:40323] PMID:9099683
  Regulation: Activated by phosphatidylserine.
  Location: Cytoplasm. Cytoplasm, cytosol. Cell membrane. Synapse. Cytoplasm, cytoskeleton. Nucleus. Nucleus speckle. Nucleus matrix
  Function: Diacylglycerol kinase that converts diacylglycerol/DAG into phosphatidic acid/phosphatidate/PA and regulates the respective levels of these two bioactive lipids (PubMed:11309392, PubMed:22627129, PubMed:9099683). Thereby, acts as a central switch between the signaling pathways activated by these second messengers with different cellular targets and opposite effects in numerous biological processes (PubMed:11309392, PubMed:17664281, PubMed:26748701). Within the adrenocorticotropic hormone signaling pathway, produces phosphatidic acid which in turn activates NR5A1 and subsequent steroidogenic gene transcription (PubMed:17664281). Also functions downstream of the nerve growth factor signaling pathway being specifically activated in the nucleus by the growth factor (By similarity). Through its diacylglycerol activity also regulates synaptic vesicle endocytosis (PubMed:26748701).
  Evidence for the pathway: curator inference (PMID:9099683)
Member: Diacylglycerol kinase zeta, gene DGKZ, UniProt Q13574, EC 2.7.1.107, 2.7.1.93
  a 1,2-diacyl-sn-glycerol + ATP => a 1,2-diacyl-sn-glycero-3-phosphate + ADP + H(+) [RHEA:10272] PMID:15544348, PMID:18004883, PMID:19744926, PMID:22108654, PMID:22627129, PMID:23949095, PMID:8626588, PMID:9159104
  a 1-O-alkyl-sn-glycerol + ATP => a 1-O-alkyl-sn-glycero-3-phosphate + ADP + H(+) [RHEA:16937] PMID:22627129
  1-O-alkyl-2-acyl-sn-glycerol + ATP => 1-O-alkyl-2-acyl-sn-glycero-3-phosphate + ADP + H(+) [RHEA:44072] PMID:15544348
  1,2-didecanoyl-sn-glycerol + ATP => 1,2-didecanoyl-sn-glycero-3-phosphate + ADP + H(+) [RHEA:43428] PMID:8626588
  1,2-ditetradecanoyl-sn-glycerol + ATP => 1,2-ditetradecanoyl-sn-glycero-3-phosphate + ADP + H(+) [RHEA:43444] PMID:8626588, PMID:9159104
  1-hexadecanoyl-2-(9Z-octadecenoyl)-sn-glycerol + ATP => 1-hexadecanoyl-2-(9Z-octadecenoyl)-sn-glycero-3-phosphate + ADP + H(+) [RHEA:43416] PMID:8626588, PMID:9159104
  1-hexadecanoyl-2-(5Z,8Z,11Z,14Z-eicosatetraenoyl)-sn-glycerol + ATP => 1-hexadecanoyl-2-(5Z,8Z,11Z,14Z-eicosatetraenoyl)-sn-glycero-3-phosphate + ADP + H(+) [RHEA:40335] PMID:19744926
  1-octadecanoyl-2-(9Z-octadecenoyl)-sn-glycerol + ATP => 1-octadecanoyl-2-(9Z-octadecenoyl)-sn-glycero-3-phosphate + ADP + H(+) [RHEA:43424] PMID:8626588, PMID:9159104
  1-octadecanoyl-2-(5Z,8Z,11Z,14Z-eicosatetraenoyl)-sn-glycerol + ATP => 1-octadecanoyl-2-(5Z,8Z,11Z,14Z-eicosatetraenoyl)-sn-glycero-3-phosphate + ADP + H(+) [RHEA:40323] PMID:15544348, PMID:18004883, PMID:19744926, PMID:22108654, PMID:8626588, PMID:9159104
  1-octadecanoyl-2-(4Z,7Z,10Z,13Z,16Z,19Z-docosahexaenoyl)-sn-glycerol + ATP => 1-octadecanoyl-2-(4Z,7Z,10Z,13Z,16Z,19Z-docosahexaenoyl)-sn-glycero-3-phosphate + ADP + H(+) [RHEA:40359] PMID:22108654
  1,2-di-(9Z-octadecenoyl)-sn-glycerol + ATP => 1,2-di-(9Z-octadecenoyl)-sn-glycero-3-phosphate + ADP + H(+) [RHEA:40327] PMID:15544348, PMID:18004883, PMID:19744926, PMID:22108654, PMID:22627129, PMID:23949095, PMID:8626588, PMID:9159104
  1-(9Z-octadecenoyl)-2-hexadecanoyl-sn-glycerol + ATP => 1-(9Z)-octadecenoyl-2-hexadecanoyl-sn-glycero-3-phosphate + ADP + H(+) [RHEA:43420] PMID:8626588, PMID:9159104
  1-eicosanoyl-2-(5Z,8Z,11Z,14Z)-eicosatetraenoyl-sn-glycerol + ATP => 1-eicosanoyl-2-(5Z,8Z,11Z,14Z)-eicosatetraenoyl-sn-glycero-3-phosphate + ADP + H(+) [RHEA:40331] PMID:19744926
  1,2-di-(5Z,8Z,11Z,14Z)-eicosatetraenoyl-sn-glycerol + ATP => 1,2-di-(5Z,8Z,11Z,14Z)-eicosatetraenoyl-sn-glycero-3-phosphate + ADP + H(+) [RHEA:40351] PMID:22108654
  1-O-hexadecyl-2-acetyl-sn-glycerol + ATP => 1-O-hexadecyl-2-acetyl-sn-glycero-3-phosphate + ADP + H(+) [RHEA:41676] PMID:22627129
  1-O-hexadecyl-2-(5Z,8Z,11Z,14Z-eicosatetraenoyl)-sn-glycerol + ATP => 1-O-hexadecyl-2-(5Z,8Z,11Z,14Z-eicosatetraenoyl)-sn-glycero-3-phosphate + ADP + H(+) [RHEA:40403] PMID:15544348
  1-O-hexadecyl-2-(9Z-octadecenoyl)-sn-glycerol + ATP => 1-O-hexadecyl-2-(9Z-octadecenoyl)-sn-glycero-3-phosphate + ADP + H(+) [RHEA:40407] PMID:15544348
  1-O-hexadecyl-sn-glycerol + ATP => 1-O-hexadecyl-sn-glycero-3-phosphate + ADP + H(+) [RHEA:41672] PMID:22627129
  Regulation: Activated by 1,2-diacyl-sn-glycero-3-phosphate/phosphatidic acid irrespective of its acyl chain composition.
  Location: Nucleus. Cytoplasm, cytosol. Cell membrane. Cell projection, lamellipodium
  Evidence for the pathway: curator inference (PMID:8626588)

Pathway: glycerolipid metabolism (lipid metabolism) in Homo sapiens (Human).
